Quinapril Action Pathway (SMP0000153, PW000231)

Organism: Homo sapiens
Category: Metabolite Pathway / Drug Action

Reactions and transport:
1. Transport: Angiotensin-converting enzyme (ACE) => Angiotensin-converting enzyme (ACE)
2. Transport: Angiotensinogen (AGT) => Angiotensinogen (AGT)
3. Angiotensinogen (AGT) => Unknown + Angiotensin I; enzyme: Renin (REN); EC 3.4.23.15
4. Angiotensin I => Angiotensin II; enzyme: Angiotensin-converting enzyme (ACE)
5. Transport: Renin (REN) => Renin (REN)
6. Quinapril => Quinaprilat
7. Transport: Quinaprilat => Quinaprilat

Regulation:
Inhibition (-): Quinaprilat; Angiotensin-converting enzyme inhibition; Angiotensin-converting enzyme (ACE)

Linked pathways:
Angiotensin-converting enzyme inhibition

Proteins:
Angiotensinogen (AGT, P01019); Angiotensin-converting enzyme (ACE, P12821); Renin (REN, P00797)

Metabolites:
Angiotensin I; Angiotensin II; Quinapril; Quinaprilat

Description:
Quinapril (trade name: Accupril) belongs to the class of drugs known as angiotensin-converting enzyme (ACE) inhibitors and is used primarily to lower high blood pressure (hypertension). This drug can also be used in the treatment of congestive heart failure and type II diabetes. Quinapril is a prodrug which, following oral administration, undergoes biotransformation in vivo into its active form quinaprilat via cleavage of its ester group by the liver. Angiotensin-converting enzyme (ACE) is a component of the body's renin–angiotensin–aldosterone system (RAAS) and cleaves inactive angiotensin I into the active vasoconstrictor angiotensin II. ACE (or kininase II) also degrades the potent vasodilator bradykinin. Consequently, ACE inhibitors decrease angiotensin II concentrations and increase bradykinin concentrations resulting in blood vessel dilation and thereby lowering blood pressure.

References:
PMID 2189617, PMID 1649623, PMID 10769174, PMID 10969042, PMID 6324167, PMID 3530608, PMID 6391881, PMID 6089875, PMID 2924688, PMID 1692023, PMID 29190205, PMID 23886814, PMID 24459521, PMID 19427492